JAK-STAT pathway and regulation pathway (D. melanogaster) ( JAK-STAT pathway and regulation pathway Diagram )

Organism: Drosophila melanogaster
Source: INOH (Pathway Commons 12) MI0029138; GO: cell surface receptor signaling pathway via JAK-STAT (GO:0007259)

PMID: 11746233, 15199955, 18840523, 16794031, 10851058, 18848449, 15686618, 12479803

Steps, following the curated links (steps without a link are placed after those that make their inputs):

Reaction 1: Binding
Inputs: DOME [plasma membrane (integral to plasma membrane)] + Upd (upd1) [extracellular matrix] + DOME [plasma membrane (integral to plasma membrane)]
Outputs: Upd:DOME:HOP [plasma membrane]
Where:
  Upd:DOME:HOP = complex of HOP:DOME {form 2}, Upd (upd1)
  HOP:DOME {form 2} = complex of HOP, HOP, DOME {form 2}
  DOME {form 2} = complex of DOME, DOME
PMID: 12783781, 11825879, 15686618, 15199955
Leads to: step 2

Reaction 2: Autophosphorylation
Inputs: HOP + HOP
Outputs: HOP_p {phosphorylated} + HOP_p {phosphorylated}
Takes place in: plasma membrane (extrinsic to internal side of plasma membrane)
PMID: 12783781, 16794031, 12194841
Leads to: step 3

Reaction 3: Phosphorylation reaction
Inputs: DOME + DOME
Outputs: DOME_p {phosphorylated} + DOME_p {phosphorylated}
Takes place in: plasma membrane (integral to plasma membrane)
Catalysed by: HOP_p {phosphorylated} [plasma membrane (extrinsic to internal side of plasma membrane)]
PMID: 16794031
Leads to: step 4

Reaction 4: Binding
Inputs: STAT92E [cytosol] + HOP:DOME {form 1} [plasma membrane]
Outputs: HOP:DOME:STAT92E {form 1} [plasma membrane]
Where:
  HOP:DOME {form 1} = complex of HOP_p {phosphorylated}, DOME {form 1}, HOP_p {phosphorylated}
  DOME {form 1} = complex of DOME_p {phosphorylated}, DOME_p {phosphorylated}
  HOP:DOME:STAT92E {form 1} = complex of DOME {form 1}, STAT92E, HOP_p {phosphorylated}, HOP_p {phosphorylated}
PMID: 15686618, 16794031
Leads to: step 5

Reaction 5: Phosphorylation reaction
Inputs: STAT92E
Outputs: STAT92E_p {phosphorylated at 711}
Takes place in: plasma membrane (extrinsic to internal side of plasma membrane)
Catalysed by: HOP_p {phosphorylated}, tyrosine phosphorylation of STAT protein
PMID: 16794031, 15686618, 11746233
Leads to: step 6

Reaction 6: Dissociation
Inputs: HOP:DOME:STAT92E {form 2} [plasma membrane]
Outputs: HOP:DOME {form 1} [plasma membrane] + STAT92E_p {phosphorylated at 711} [cytosol]
Where:
  HOP:DOME:STAT92E {form 2} = complex of HOP_p {phosphorylated}, HOP_p {phosphorylated}, STAT92E_p {phosphorylated at 711}, DOME {form 1}
PMID: 16794031
Leads to: step 7

Reaction 7: Binding
Inputs: STAT92E_p {phosphorylated at 711} + STAT92E_p {phosphorylated at 711}
Outputs: STAT92E dimer
Takes place in: cytosol
Where:
  STAT92E dimer = complex of STAT92E_p {phosphorylated}, STAT92E_p {phosphorylated}
PMID: 16794031, 15686618
Leads to: step 10, step 8

Reaction 8: Translocation
Inputs: STAT92E dimer [cytosol]
Outputs: STAT92E dimer [nucleus]
PMID: 16794031, 15686618
Leads to: step 9

Reaction 9: Binding
Inputs: STAT92E dimer + PIAS(ZIMP) (Su(var)2-10)
Outputs: PIAS:STAT92E dimer
Takes place in: nucleus
Where:
  PIAS:STAT92E dimer = complex of STAT92E dimer, PIAS(ZIMP) (Su(var)2-10)
PMID: 11504941, 16794031, 15225360

Reaction 10: Binding
Inputs: STAT92E dimer + PIAS(ZIMP) (Su(var)2-10)
Outputs: PIAS:STAT92E dimer
Takes place in: cytosol
PMID: 11504941, 16794031, 15225360

Reaction 11: Binding
Inputs: KEN [nucleus] + vvl [chromatin]
Outputs: KEN:vvl [nucleus]
Where:
  vvl = complex of GAS (IGS_0000018) (DNA), cording region (IMR_0003029) (DNA)
  KEN:vvl = complex of KEN, vvl
PMID: 16461274, 18840523

Genes (6): Stat92E, Su(var)2-10, dome, hop, ken, upd1
Homo sapiens genes: IGS_0000018, IMR_0003029